iG2583_1286: Histidine Metabolism
Organism: Escherichia coli O55:H7 str. CB9615
10 reactions and 9 genes.

reaction | equation | compartment | EC | gene rule | PMID
Phosphoribosylpyrophosphate synthetase | ATP + Alpha-D-Ribose 5-phosphate <-> AMP + H+ + 5-Phospho-alpha-D-ribose 1-diphosphate | cytosol | 2.7.6.1 | prs | -
ATP phosphoribosyltransferase | ATP + 5-Phospho-alpha-D-ribose 1-diphosphate -> Diphosphate + 1-(5-Phosphoribosyl)-ATP | cytosol | 2.4.2.17 | hisG | -
Phosphoribosyl-ATP pyrophosphatase | H2O + 1-(5-Phosphoribosyl)-ATP -> H+ + Diphosphate + 1-(5-Phosphoribosyl)-AMP | cytosol | 3.6.1.31 | hisI | -
Phosphoribosyl-AMP cyclohydrolase | H2O + 1-(5-Phosphoribosyl)-AMP -> 1-(5-Phosphoribosyl)-5-[(5-phosphoribosylamino)methylideneamino]imidazole-4-carboxamide | cytosol | 3.5.4.19 | hisI | -
1-(5-phosphoribosyl)-5-[(5-phosphoribosylamino)methylideneamino)imidazole-4-carboxamide isomerase | 1-(5-Phosphoribosyl)-5-[(5-phosphoribosylamino)methylideneamino]imidazole-4-carboxamide <-> 5-[(5-phospho-1-deoxyribulos-1-ylamino)methylideneamino]-1-(5-phosphoribosyl)imidazole-4-carboxamide | cytosol | 5.3.1.16 | hisA | -
Imidazole-glycerol-3-phosphate synthase | L-Glutamine + 5-[(5-phospho-1-deoxyribulos-1-ylamino)methylideneamino]-1-(5-phosphoribosyl)imidazole-4-carboxamide -> 5-Amino-1-(5-Phospho-D-ribosyl)imidazole-4-carboxamide + D-erythro-1-(Imidazol-4-yl)glycerol 3-phosphate + L-Glutamate + H+ | cytosol | 4.1.3.-, 2.4.2.- | hisH and hisF | -
Imidazoleglycerol-phosphate dehydratase | D-erythro-1-(Imidazol-4-yl)glycerol 3-phosphate -> H2O + 3-(Imidazol-4-yl)-2-oxopropyl phosphate | cytosol | 4.2.1.19 | hisB | -
Histidinol-phosphate transaminase | L-Glutamate + 3-(Imidazol-4-yl)-2-oxopropyl phosphate -> 2-Oxoglutarate + L-Histidinol phosphate | cytosol | 2.6.1.9 | hisC | -
Histidinol-phosphatase | H2O + L-Histidinol phosphate -> L-Histidinol + Phosphate | cytosol | 3.1.3.15 | hisB | -
Histidinol dehydrogenase | H2O + L-Histidinol + 2 NAD+ -> 3 H+ + L-Histidine + 2 NADH | cytosol | 1.1.1.23 | hisD | -

Genes: hisG, hisC, hisD, hisB, hisH, hisF, hisI, hisA, prs